Pathway figure: Ethylene signaling transduction pathway
Paper: Ethylene biosynthesis and signal transduction during ripening and softening in non-climacteric fruits: an overview. Meiying Liu, et al. Front Plant Sci. 2024;15(NA). PMC11082881, F2
Possible Homo sapiens genes, matched automatically to the figure's text: FGF9, CALCR, SLC31A1, CCDC174, EBF2, EBF1, ZFP36L1, ETF1, TFAP2C

Caption: Ethylene signaling transduction pathway. Model of the ethylene signal transduction. Under the mediation of RAN1, which transports copper to ethylene receptors, the presence of ethylene causes the loss of phosphorylation (P) of ethylene receptors (ETRs) at the membrane level (ER) (Binder et al., 2010); following this, the receptor–CTR1 complex is inactivated, the delivery of phosphate groups from CTR1 to EIN2 becomes incapable, and then EIN2 is cleaved and partly enters the nucleus to activate EIN3/EIL1 (Wen et al., 2012). Subsequently, EIN3/EIL1 binds to a conserved motif known as the EIN3 binding site (EBS), which is present within the promoters of ERF1, and this ultimately activates ERF1, which binds to the GCC box in the promoters of many ethylene-inducible, ripening-related genes (Fujimoto et al., 2000). Protein degradation of EIN3/EIL1 is regulated by EBF1/2 via the ubiquitin/26S proteasome pathway, and EIN5/XRN4 5′–3′ exoribonuclease mediated control of EBF1/2 mRNA levels (Potuschak et al., 2003; Olmedo et al., 2006)
